GMP biosynthesis in Caldanaerobacter subterraneus subsp. tengcongensis (strain DSM 15242 / JCM 11007 / NBRC 100824 / MB4) (Thermoanaerobacter tengcongensis)

Class: Purine metabolism

Sub-pathway: GMP from XMP (L-Gln route)
Step 1 of 1: GMP synthase [glutamine-hydrolyzing], gene guaA (TTE0583), UniProt Q8RC63, EC 6.3.5.2
  XMP + L-glutamine + ATP + H2O = GMP + L-glutamate + AMP + diphosphate + 2 H(+) [RHEA:11680]
  Function: Catalyzes the synthesis of GMP from XMP.
  Evidence for the pathway: by sequence model
